Drug: Dicyclomine hydrochloride, aluminium hydroxide, dried and magnesium oxide
KEGG drug D04364
Also called: Kolantyl (TN)

Properties:
- Component: Dicyclomine hydrochloride, Aluminum hydroxide, dried, Magnesium oxide

Efficacy:
- Anti-ulcerative

Classification:
- Therapeutic category of drugs in Japan > 2  Agents affecting individual organs > 23  Digestive organ agents > 232  Peptic ulcer agents > 2329  Others

Comment:
- Therapeutic category: 2329
- Product: D04364<JP>

Cross-references:
- PubChem: 17398075
